Organism: Arabidopsis thaliana (Mouse-ear cress)

Sub-pathway: L-histidine from 5-phospho-alpha-D-ribose 1-diphosphate
Step 1 of 9: ATP phosphoribosyltransferase 1, chloroplastic, gene HISN1A (At1g58080), UniProt Q9S762, EC 2.4.2.17
  1-(5-phospho-beta-D-ribosyl)-ATP + diphosphate = 5-phospho-alpha-D-ribose 1-diphosphate + ATP [RHEA:18473] PMID:10712555
  Cofactors: Mg(2+)
  Regulation: Feedback inhibited by L-histidine.
  Location: Plastid, chloroplast
Step 1 of 9: ATP phosphoribosyltransferase 2, chloroplastic, gene HISN1B (At1g09795), UniProt Q8GSJ1, EC 2.4.2.17
  1-(5-phospho-beta-D-ribosyl)-ATP + diphosphate = 5-phospho-alpha-D-ribose 1-diphosphate + ATP [RHEA:18473] PMID:10712555
  Cofactors: Mg(2+)
  Regulation: Feedback inhibited by L-histidine.
  Location: Plastid, chloroplast
Step 2 of 9: Histidine biosynthesis bifunctional protein hisIE, chloroplastic, gene HISN2 (At1g31860), UniProt O82768, EC 3.5.4.19, 3.6.1.31
  1-(5-phospho-beta-D-ribosyl)-ATP + H2O = 1-(5-phospho-beta-D-ribosyl)-5'-AMP + diphosphate + H(+) [RHEA:22828] PMID:9733547
  1-(5-phospho-beta-D-ribosyl)-5'-AMP + H2O = 1-(5-phospho-beta-D-ribosyl)-5-[(5-phospho-beta-D-ribosylamino)methylideneamino]imidazole-4-carboxamide [RHEA:20049] PMID:9733547
  Location: Plastid, chloroplast
  Evidence for the pathway: experimental (PMID:9733547)
Step 3 of 9: Histidine biosynthesis bifunctional protein hisIE, chloroplastic, gene HISN2 (At1g31860), UniProt O82768, EC 3.5.4.19, 3.6.1.31
  1-(5-phospho-beta-D-ribosyl)-ATP + H2O = 1-(5-phospho-beta-D-ribosyl)-5'-AMP + diphosphate + H(+) [RHEA:22828] PMID:9733547
  1-(5-phospho-beta-D-ribosyl)-5'-AMP + H2O = 1-(5-phospho-beta-D-ribosyl)-5-[(5-phospho-beta-D-ribosylamino)methylideneamino]imidazole-4-carboxamide [RHEA:20049] PMID:9733547
  Location: Plastid, chloroplast
  Evidence for the pathway: experimental (PMID:9733547)
Step 4 of 9: 1-(5-phosphoribosyl)-5-[(5-phosphoribosylamino)methylideneamino] imidazole-4-carboxamide isomerase HISN3, chloroplastic, gene HISN3 (At2g36230), UniProt O82782, EC 5.3.1.16
  1-(5-phospho-beta-D-ribosyl)-5-[(5-phospho-beta-D-ribosylamino)methylideneamino]imidazole-4-carboxamide => 5-[(5-phospho-1-deoxy-D-ribulos-1-ylimino)methylamino]-1-(5-phospho-beta-D-ribosyl)imidazole-4-carboxamide [RHEA:15469] PMID:9747713
  Cofactors: Na(+)
  Location: Plastid, chloroplast
  Evidence for the pathway: experimental (PMID:9747713)
Step 5 of 9: Imidazole glycerol phosphate synthase hisHF, chloroplastic, gene HISN4 (At4g26900), UniProt Q9SZ30, EC 4.3.2.10, 3.5.1.2
  5-[(5-phospho-1-deoxy-D-ribulos-1-ylimino)methylamino]-1-(5-phospho-beta-D-ribosyl)imidazole-4-carboxamide + L-glutamine = D-erythro-1-(imidazol-4-yl)glycerol 3-phosphate + 5-amino-1-(5-phospho-beta-D-ribosyl)imidazole-4-carboxamide + L-glutamate + H(+) [RHEA:24793]
  L-glutamine + H2O = L-glutamate + NH4(+) [RHEA:15889]
  Location: Plastid, chloroplast
Step 6 of 9: Imidazoleglycerol-phosphate dehydratase 1, chloroplastic, gene HISN5A (At3g22425), UniProt P34047, EC 4.2.1.19
  D-erythro-1-(imidazol-4-yl)glycerol 3-phosphate = 3-(imidazol-4-yl)-2-oxopropyl phosphate + H2O [RHEA:11040] PMID:8066131
  Cofactors: Mn(2+)
  Location: Plastid, chloroplast
  Evidence for the pathway: experimental (PMID:8066131)
Step 6 of 9: Imidazoleglycerol-phosphate dehydratase 2, chloroplastic, gene HISN5B (At4g14910), UniProt O23346, EC 4.2.1.19
  D-erythro-1-(imidazol-4-yl)glycerol 3-phosphate = 3-(imidazol-4-yl)-2-oxopropyl phosphate + H2O [RHEA:11040] PMID:26095028
  Cofactors: Mn(2+)
  Regulation: Weakly inhibited by inorganic phosphate (Pi) (PubMed:26095028). Competitive inhibition by 2-hydroxy-3-(1,2,4-triazol-1-yl) (e.g. C348), a potential herbicide (PubMed:27717128).
  Location: Plastid, chloroplast
  Evidence for the pathway: experimental (PMID:26095028)
Step 7 of 9: Histidinol-phosphate aminotransferase 1, chloroplastic, gene HISN6A (At5g10330), UniProt B9DHD3, EC 2.6.1.9
  L-histidinol phosphate + 2-oxoglutarate = 3-(imidazol-4-yl)-2-oxopropyl phosphate + L-glutamate [RHEA:23744]
  Cofactors: pyridoxal 5'-phosphate
  Location: Plastid, chloroplast
Step 7 of 9: Histidinol-phosphate aminotransferase 2, chloroplastic, gene HISN6B (At1g71920), UniProt P0DI07, EC 2.6.1.9
  L-histidinol phosphate + 2-oxoglutarate = 3-(imidazol-4-yl)-2-oxopropyl phosphate + L-glutamate [RHEA:23744] PMID:17434988
  Cofactors: pyridoxal 5'-phosphate
  Location: Plastid, chloroplast
  Evidence for the pathway: curator inference (PMID:17434988)
Step 8 of 9: Bifunctional phosphatase IMPL2, chloroplastic, gene HISN7 (At4g39120), UniProt Q6NPM8, EC 3.1.3.15, 3.1.3.25, 3.1.3.93
  a myo-inositol phosphate + H2O = myo-inositol + phosphate [RHEA:24056] PMID:19339506, PMID:20023146
  L-histidinol phosphate + H2O = L-histidinol + phosphate [RHEA:14465] PMID:20023146
  beta-L-galactose 1-phosphate + H2O = L-galactose + phosphate [RHEA:26349] PMID:19339506
  Cofactors: Mg(2+)
  Location: Plastid, chloroplast
Step 9 of 9: Histidinol dehydrogenase, chloroplastic, gene HISN8 (At5g63890), UniProt Q9C5U8, EC 1.1.1.23
  L-histidinol + 2 NAD(+) + H2O = L-histidine + 2 NADH + 3 H(+) [RHEA:20641]
  Cofactors: Zn(2+)
  Location: Plastid, chloroplast

Pathway: L-histidine biosynthesis (amino-acid biosynthesis) in Arabidopsis thaliana (Mouse-ear cress).
